Ortholog: regulator of cell morphogenesis and NO signaling
KEGG ortholog K07322
Symbol: ytfE, scdA

Functional classification:
- KEGG Orthology (KO) > Not Included in Pathway or Brite > Unclassified: signaling and cellular processes > Cell growth

Genes in model organisms:
- Escherichia coli K-12 MG1655: ytfE

Cross-references:
- COG: COG2846

References:
- Brunskill EW et al. The Staphylococcus aureus scdA gene: a novel locus that affects cell division and morphogenesis. Microbiology (Reading) 143 ( Pt 9):2877-82 (1997) PMID:9308171
